Pathway figure: Regulation of epidermal homeostasis by PCP signaling
Paper: Planar cell polarity pathway in vertebrate epidermal development, homeostasis and repair. Sebastian Dworkin, et al. Organogenesis. 2011 Jul-Sep;7(3):202-208. PMC3243033, Figure 1
Candidate Homo sapiens genes, from OCR of the figure and alias matching: VANGL2, VANGL1, WNT11, CTHRC1, FUZ, IGL, GPC4, PTK7, RACK1, CELSR1, CELSR2, CELSR3, ANKRD6, ROR2, GRHL3, DAAM1, RAC1, CDC42, RHOA

Caption: Regulation of epidermal homeostasis by PCP signaling. As a part of this pathway, GRHL3 is known to positively induce wound healing via activation of RhoGEF/RhoA axis. Furthermore, we hypothesize its involvement as a negative regulator of skin biology and pathology, including stem cell proliferation, inflammation and cancer.
